A KEGG ortholog group

Reactions catalysed
* Propane-1-ol + NAD+ <=> Propanal + NADH + H+ (R02377)
* Propane-1,3-diol + NAD+ <=> 3-Hydroxypropanal + NADH + H+ (R03119)

Pathways
* Glycerolipid metabolism (map00561)
* Propanoate metabolism (map00640)
* Metabolic pathways (map01100)

Functional classification
* Enzymes > 1. Oxidoreductases > 1.1  Acting on the CH-OH group of donors > 1.1.1  With NAD+ or NADP+ as acceptor > 1.1.1.202  this ortholog

The ortholog described above: 1,3-propanediol dehydrogenase
KEGG ortholog K00086
Symbol: dhaT
EC: 1.1.1.202

Cross-references
* COG: COG1454
* GO: 0047516

References
* Marcal D et al. 1,3-Propanediol dehydrogenase from Klebsiella pneumoniae: decameric quaternary structure and possible subunit cooperativity. J Bacteriol 191:1143-51 (2009) doi:10.1128/JB.01077-08
